ADAMTS4
Organism: Homo sapiens
Modification: cleavage
Protein name: A disintegrin and metalloproteinase with thrombospondin motifs 4

Substrates and sites (the sources may list a subunit or partner of the modifying enzyme):
1. ACAN: Glu392 [SIGNOR; PMID 9202061]
2. ADAMTS4: Thr581 [HPRD; PMID 12202483]; Lys694 [HPRD; PMID 12202483]